Pathway figure: Mevalonate pathway, astaxanthin and ergosterol biosynthesis
Paper: Increasing carotenoid production in Xanthophyllomyces dendrorhous/Phaffia rhodozyma: SREBP pathway activation and promoter engineering. Alejandro Durán, et al. Biol Res. 2024;57(NA). PMC11536662, F1
Possible Homo sapiens genes, matched automatically to the figure's text: HMGA1, MVK, PMVK, FDPS, FES, MSX2, FDFT1, HAPLN1, SLC6A8, CALCR, CALR, KCNH2, CUZD1, MSMO1, ERG, SC5D, KCNH7, KCNH6

Caption: Mevalonate pathway, astaxanthin and ergosterol biosynthesis. Pathways are delineated by boxes of different colors: carotenoid biosynthesis (orange), sterol biosynthesis (green); and the MVA pathway (blue). Metabolites abbreviations: HMG-CoA (3-hydroxy-3-methylglutaryl-CoA), MVA (mevalonate), MVA-P (mevalonate-5-phosphate), MVA-PP (mevalonate-5-pyrophosphate), IPP (isopentenyl pyrophosphate), DMAPPP (dimethylallyl pyrophosphate), GPP (geranyl pyrophosphate), FPP (farnesyl pyrophosphate), and GGPP (geranylgeranyl pyrophosphate). Genes encoding the enzymes that catalyze each step are in italics, and the codes for those described in X. dendrorhous are as follows: ERG10 (KX267759), HMGS/ERG13 (MK368600/XDEN_03265), HMGR (AJ884949), IDI (DQ235686), FPS (KJ140284). Genes that control the astaxanthin and ergosterol synthesis pathway: crtE (DQ012943), crtYB (DQ016503), crtI (Y15007), crtS (EU713462), crtR (EU884133), ERG11/CYP51 (KP317478), ERG6 (LN48333.2), ERG3 (MN930922) and ERG5/CYP61 (JX183240), ERG4 (MN930923) (Figure modified from Loto et al. [24])
